Text mining of the figure suggests these Homo sapiens genes: GSK3B, AKT1, NR1H3, CTNNB1, SIRT1, POP1, SOD3, TPH1, MEI1, KEL, FBP1, OSM, UBXN4, CDK1, CDK8, JAK1, SOX3, PLK2

Caption: Current model for selective compound families to promote neuronal compensation in HD via a stress response system centered onto FOXO and its co-factors. This model is relevant to the early phases of mutant huntingtin cytoxicity, when neurons and cells are vulnerable but remain functional, and before they undergo degeneration. (A) Pathway layout that results from the synthesis of C. elegans (response to light touch mediated by PLM neurons) and/or mouse striatal cell (mortality induced by serum deprivation) data as reported herein for neurosteroids, resveratrol and isoquercitrin or elsewhere for resveratrol and metformin, . Also included are C. elegans data on the effects of LOF mutants of genes in the canonical Wnt and insulin/IGF pathways (see Fig. ). Ptl-1/MAP signaling is poorly understood, possibly involving intestinal skn-1 for the regulation of stress response at the organismal level. (B) Resource networks for investigating neuronal compensation mechanisms used by compounds shown in (A). The figure shows a sub-network of top 200 genes strongly predicted by Wormnet to interact with one or more of seed genes (shown in blue) including sir-2.1/SIRT1, gsk-3/GSK-3ß, daf-16/FOXO, bar-1/ß-catenin, daf-12/NR1H3, aak-2/AMPK and ptl-1/MAP2. This sub-network is selected from a network of 1267 genes (see Table ) predicted by Wormnet to interact with sir-2.1/SIRT1, gsk-3/GSK-3ß, daf-16/FOXO, bar-1/ß-catenin, daf-12/NR1H3, aak-2/AMPK and ptl-1/MAP, the biological targets that may be used by the compounds tested herein. The top 200 predictions are based on the score for association to seed genes as provided in Wormnet. Edge thickness is proportional to the global-evidence score as provided in Wormnet for each gene-to-gene interaction in the graph. Table shows whether inactivating gene neighbors may suppress or enhance neuronal dysfunction in 128Q nematodes as indicated by the overlap between the 1267 predictions and 662 genes previously identified to modify neuronal dysfunction upon RNAi knock-down in these animals. The graph was generated using Cytoscape 3.3.0. The Cytoscape’s layout used for the graph is of the force-directed and spring-embedded type. This network is enriched for signalling pathways, cellular components and biological processes that are relevant to stress response and neuronal activity (see Results).
Paper: The stress response factor daf-16/FOXO is required for multiple compound families to prolong the function of neurons with Huntington’s disease. Francesca Farina, et al. Sci Rep. 2017;7:4014. PMC5479833, F4
Pathway figure: Current model for selective compound families to promote neuronal compensation in HD via a stress response system centered onto FOXO and its co-factors
